MNXR162955: Transport of 7Z, 10Z-Hexadecadienoic Acid into Cytosol

Reaction: PMF (MNXM01) [side 1] + (7Z,10Z)-hexadecadienoic acid (MNXM39223) [side 2] = PMF (MNXM01) [side 2] + (7Z,10Z)-hexadecadienoic acid (MNXM39223) [side 1]
Mass and charge balanced. Transport between compartments.
Compounds:
- PMF (MNXM01; mnx:PMF), H, charge 1, SMILES [H+]
- (7Z,10Z)-hexadecadienoic acid (MNXM39223; chebi:86147), C16H28O2, charge 0, SMILES CCCCC/C=C\C/C=C\CCCCCC(=O)O

The same reaction in each source database:
- BiGG THEXDDtm (Transport of 7Z, 10Z-Hexadecadienoic Acid into Cytosol): H+ [mitochondrion] + 7Z,10Z-Hexadecadienoic Acid [cytosol] = H+ [cytosol] + 7Z,10Z-Hexadecadienoic Acid [mitochondrion]
- VMH THEXDDtm: h [cytosol] + 7Z,10Z-Hexadecadienoic Acid [mitochondrion] => h [mitochondrion] + 7Z,10Z-Hexadecadienoic Acid [cytosol]
